Enzyme: dissimilatory sulfite reductase system
EC 1.8.1.22
Class: Oxidoreductases > Acting on a sulfur group of donors > With NAD+ or NADP+ as acceptor
Systematic name: [DsrC protein]-trisulfide,NAD+ oxidoreductase (sulfite-forming)
Also called: siroheme sulfite reductase; DsrABL; hydrogen-sulfide:(acceptor) oxidoreductase (incorrect)

## Reaction
* a [DsrC protein]-trisulfide + NAD+ + 3 H2O = a [DsrC protein]-dithiol + sulfite + NADH + H+

## Reactions in KEGG
* Trithionate + HO- + NAD+ + 2 H2O <=> 3 HSO3- + NADH + H+ (R00295)
* 2,4-Diamino-6-hydroxylaminotoluene <=> 2,4,6-Triaminotoluene (R08035)
* Protein-trisulfide + NAD+ + 3 H2O <=> Protein dithiol + Sulfite + NADH + H+ (R00861)

## Substrates
* [DsrC protein]-trisulfide; NAD+; H2O

## Products
* [DsrC protein]-dithiol; sulfite; NADH; H+

## Pathways
* Nitrotoluene degradation (map00633)
* Sulfur metabolism (map00920)
* Metabolic pathways (map01100)
* Microbial metabolism in diverse environments (map01120)
* Sulfur cycle (map01320)

## Comment
* Contains siroheme. The enzyme is essential in prokaryotic sulfur-based energy metabolism, including sulfate/sulfite reducing organisms, sulfur-oxidizing bacteria, and organosulfonate reducers. The system comprises the DsrAB reductase and the DsrL protein, which form a tight complex. The reaction involves the small protein DsrC, which is present in all the organisms that contain dissimilatory sulfite reductase. In sulfite reducers the DsrL component transfers two electrons from NADH to the DsrAB component, which then reduces the sulfur in sulfite to an S(II) intermediate that forms (together with two cysteine residues of DsrC) a trisulfide. In sulfur oxidizers the enzyme catalyses the opposite reaction [1].

## Orthologs
* dissimilatory sulfite reductase beta subunit (dsrB, K11181)
* dissimilatory sulfite reductase alpha subunit (dsrA, K11180)

## History
* EC 1.8.1.22 created 2015 as EC 1.8.99.5, transferred 2023 to EC 1.8.1.22

## References
* Schedel M et al. Siroheme sulfite reductase from Chromatium vinosum. Purification and investigation of some of its molecular and catalytic properties. Arch Microbiol 121:29-36 (1979)
* Seki Y et al. Siroheme as an active catalyst in sulfite reduction. J Biochem 90:1487-92 (1981) PMID:7338517
* Pott AS and Dahl C. Sirohaem sulfite reductase and other proteins encoded by genes at the dsr locus of Chromatium vinosum are involved in the oxidation of intracellular sulfur. Microbiology 144 ( Pt 7):1881-94 (1998) PMID:9695921
* Oliveira TF et al. The crystal structure of Desulfovibrio vulgaris dissimilatory sulfite reductase bound to DsrC provides novel insights into the mechanism of sulfate respiration. J Biol Chem 283:34141-9 (2008) PMID:18829451
* Venceslau SS et al. The "bacterial heterodisulfide" DsrC is a key protein in dissimilatory sulfur metabolism. Biochim Biophys Acta 1837:1148-64 (2014) PMID:24662917
* Loffler M et al. DsrL mediates electron transfer between NADH and rDsrAB in Allochromatium vinosum. Environ Microbiol 22:783-795 (2020) PMID:31854015
